Effect of GPCRs on RTK transactivation
Peptide receptors as cancer drug targets. Terry W. Moody. Ann N Y Acad Sci. ;1455(1):141-148. PMC6834859, F1

Effect of GPCRs on RTK transactivation. GPCRs for BB and PACAP couple to Gq11 and causes metabolism of PIP2 to DAG (activates PKC) and IP3 (elevates cytosolic Ca2+). GPCRs for VIP and PACAP interact with Gs activating adenylyl cyclase and increasing cAMP. cAMP activates PKA leading to CREB phosphorylation and altered gene expression. GPCRs activate Src and MMP, resulting in the production of EGFR ligands such as TGF-α. When TGF-α binds to the EGFR, tyrosine kinase activity is increased leading to phosphorylated EGFR homodimers or EGFR–HER2 heterodimers. RTK activates the Ras–Raf–MEK–ERK pathway, leading to increased cellular proliferation. RTK also activates the PI3K–PKD–Akt–mTor pathway, leading to increased cellular survival. Phosphorylated EGFR–HER2 is dephosphorylated by protein tyrosine phosphatase (PTP), which is impaired by ROS.

Candidate Homo sapiens genes, from OCR of the figure and alias matching: EGFR, SRC, PDK1, MTOR
Candidate Mus musculus genes, from OCR of the figure and alias matching: Egfr, Pt, ac, Src, ras, Pdk1, Mtor
